An enzyme

The enzyme described above: Transferred to 4.3.1.17
EC 4.2.1.13
Class: Lyases > Carbon-oxygen lyases > Hydro-lyases

Comment:
* Transferred entry: L-serine dehydratase. Now EC 4.3.1.17, L-serine ammonia-lyase

History:
* EC 4.2.1.13 created 1961, deleted 2001
